Reaction: [DsrC protein]-dithiol (MNXM1090353) + hydrogen sulfide (MNXM1366460) + 2 a quinone (MNXM740099) = [DsrC protein]-trisulfide (MNXM1563453) + 2 a quinol (MNXM56807)
Not balanced or not checked.
Compounds:
- [DsrC protein]-dithiol (MNXM1090353; rheaG:11723)
- hydrogen sulfide (MNXM1366460; chebi:29919), HS, charge -1, SMILES [H][S-]
- a quinone (MNXM740099; chebi:132124), C6O2*4, charge 0, SMILES [*]C1=C([*])C(=O)C([*])=C([*])C1=O
- [DsrC protein]-trisulfide (MNXM1563453; rheaG:19152)
- a quinol (MNXM56807; chebi:24646), C6H2O2*4, charge 0, SMILES [*]C1=C([*])C(O)=C([*])C([*])=C1O

The same reaction in each source database:
- Rhea: [DsrC protein]-dithiol + 2 a quinone + hydrogen sulfide + H(+) = [DsrC protein]-trisulfide + 2 a quinol

Names: [DsrC]-trisulfide reductase
EC numbers: 1.8.5.10 ([DsrC]-trisulfide reductase)
Source identifiers: Rhea 78839
MetaNetX MNXR202908
